TAF1B (TATA box binding protein (TBP)-associated factor, RNA polymerase I, B, 63kDa)
Signalling relations curated in SPIKE. Organism: Homo sapiens.

- Member of: RNA Polymerase I (complex); SL1 (complex)
- Interacts with: TBP (IP) [PMID 16713569, 17318177]; TP53 (IP) [PMID 16713569]; TAF1A (IP) [PMID 16713569, 17318177]; TAF1C (IP) [PMID 16713569, 17318177]; SET (IP) [PMID 17318177]